Type: protein
Organism: Homo sapiens

Curated causal relations that act on it:
[this protein] ([this protein]) up-regulates the activity of [this protein] by binding.
  Evidence (PMID 12805554; in vitro): E4BP4, ATF-6, OASIS, and XBP-1 all formed strong homodimeric associations on the array Transcription factor dimerization can increase the selectivity of protein-DNA interactions and generate a large amount of DNA binding diversity from a relatively small number of proteins

ERN1 (Serine/threonine-protein kinase/endoribonuclease IRE1) up-regulates the activity of [this protein] by phosphorylation.
  Evidence (PMID 36001995; Homo sapiens): IRE1α phosphorylates and activates the [this protein] transcription factor [this protein] via its kinase activity.

PSMA5 (Proteasome subunit alpha type-5) destabilizes [this protein] by binding.
  Evidence (PMID 19941857; in vitro; 1): We saw preferential binding of XBP-1u to subunits _5, _6 and _7.2. We demonstrate that XBP-1u undergoes efficient degradation in vitro by 20S proteasomes in the absence of ubiquitination.

PSMA6 (Proteasome subunit alpha type-6) destabilizes [this protein] by binding.
  Evidence (PMID 19941857; in vitro; 1): We saw preferential binding of XBP-1u to subunits _5, _6 and _7.2. We demonstrate that XBP-1u undergoes efficient degradation in vitro by 20S proteasomes in the absence of ubiquitination.

PSMA7 (Proteasome subunit alpha type-7) destabilizes [this protein] by binding.
  Evidence (PMID 19941857; in vitro; 1): We saw preferential binding of XBP-1u to subunits _5, _6 and _7.2. We demonstrate that XBP-1u undergoes efficient degradation in vitro by 20S proteasomes in the absence of ubiquitination.

ERK1/2 (protein family: MAPK3, MAPK1) destabilizes [this protein] by phosphorylation at Ser68 (RQRLTHLsPEEKALR), Ser181 (QQVQAQLsPLQNISP).
  Evidence (PMID 23277279; Homo sapiens, HCT-116 cell): Phosphorylation of XBP-1u by ERK is critical for the increased interaction of XBP-1u and FoxO1.

BACH2 (Transcription regulator protein BACH2) represses the expression of [this protein] by transcriptional regulation (indirect).
  Evidence (PMID 24821775; Homo sapiens, B-cell leukemia cell): Expression and activity of the UPR downstream effector [this protein] is regulated positively by STAT5 and negatively by the B-cell-specific transcriptional repressors BACH2 and BCL6.

Regulated entity: XBP1
Identifier: P17861
Protein name: X-box-binding protein 1